# Depalmitoylases
Organism: Homo sapiens
Source: HGNC, mainclass

Members (6):
ABHD17A, ABHD17B, ABHD17C, LYPLA1, LYPLA2, PPT1